hispidol and hispidol 4'-O-β-D-glucoside biosynthesis (MetaCyc pathway)

14 reactions in ModelSEED biochemistry, ordered through shared intermediates.

1. QVE => H+ + phenoxy radical VII
  RXN-11086.c, rxn19204
2. H2O2 + 2 H+ + phenoxy radical VII => H2O + phenoxy radical VI
  RXN-11084.c, rxn21389; EC 1.11.2.-
3. phenoxy radical VI + Donor-H2 <=> H2O + Acceptor + phenoxy radical VIII
  unnamed reaction, rxn42780
4. H2O2 + phenoxy radical VIII => H2O + H+ + phenoxy radical VI
  RXN-11085.c, rxn21390; EC 1.11.2.-
5. phenoxy radical VI => H2O + phenoxy radical VII
  unnamed reaction, rxn48201
6. 2 H2O2 + Isoliquiritigenin => 2 H2O + H+ + phenoxy radical VI
  RXN-11083.c, rxn21388; EC 1.11.2.-
7. Isoliquiritigenin + UDP-GLUCOSE => UDP + H+ + isoliquiritigenin 4'-glucoside
  RXN-8010.c, rxn24564; EC 2.4.1.-; dG'0 -19.0 +/- 0.4 kcal/mol (eQuilibrator)
8. 2 H2O2 + isoliquiritigenin 4'-glucoside => 2 H2O + 2-[hydroperoxy-(4-glucosyl-hydroxyphenyl)methyl]-6-hydroxy-1-benzofuran-3-one
  unnamed reaction, rxn41816
9. Donor-H2 + 2-[hydroperoxy-(4-glucosyl-hydroxyphenyl)methyl]-6-hydroxy-1-benzofuran-3-one <=> H2O + Acceptor + 6-hydroxy-2-[(4-glucosyl-hydroxyphenyl)methyl]-1-benzofuran-3-one
  unnamed reaction, rxn40502; EC 1.11.2.-
10. 6-hydroxy-2-[(4-glucosyl-hydroxyphenyl)methyl]-1-benzofuran-3-one => H2O + hispidol-4'-O-beta-D-glucoside
  unnamed reaction, rxn47585; dG'0 -12.7 +/- 0.6 kcal/mol (eQuilibrator)
11. UDP-glucose + Isoliquiritigenin => UDP + H+ + isoliquiritigenin 4'-glucoside
  RXN-8010.c.metaexp.CPD-12575, rxn37344; EC 2.4.1.-; dG'0 -18.4 +/- 0.5 kcal/mol (eQuilibrator)
12. phenoxy radical VIII => H2O + Hispidol
  RXN-11087.c, rxn21391
13. O2 + 2-(6-oxo-1-oxaspiro[2.5]octa-4-glucosyl)-6-hydroxy-1-benzofuran-3-one <=> H2O2 + 6-hydroxy-2-(4-glucosyl-phenoxymethylene)-benzofuran-3-one
  unnamed reaction, rxn42973
14. Donor-H2 + 2-[hydroperoxy-(4-glucosyl-hydroxyphenyl)methyl]-6-hydroxy-1-benzofuran-3-one <=> H2O + Acceptor + 2-(6-oxo-1-oxaspiro[2.5]octa-4-glucosyl)-6-hydroxy-1-benzofuran-3-one
  unnamed reaction, rxn46289

Classes: Aurone Biosynthesis; Flavonoid Biosynthesis; Phenylpropanoid Derivative Biosynthesis; Secondary Metabolite Biosynthesis